Equation: (R)-pantoate + ATP = (R)-4-phosphopantoate + ADP + H(+)
Left side:
- (R)-pantoate: CHEBI:15980; formula C6H11O4, charge -1; SMILES CC(C)(CO)[C@@H](O)C(=O)[O-]
- ATP [ATP(4−)]: CHEBI:30616; formula C10H12N5O13P3, charge -4; SMILES Nc1ncnc2c1ncn2[C@@H]1O[C@H](COP(=O)([O-])OP(=O)([O-])OP(=O)([O-])[O-])[C@@H](O)[C@H]1O
Right side:
- (R)-4-phosphopantoate [(R)-4-phosphonatopantoate(3−)]: CHEBI:61294; formula C6H10O7P, charge -3; SMILES CC(C)(COP(=O)([O-])[O-])[C@@H](O)C(=O)[O-]
- ADP [ADP(3−)]: CHEBI:456216; formula C10H12N5O10P2, charge -3; SMILES Nc1ncnc2c1ncn2[C@@H]1O[C@H](COP(=O)([O-])OP(=O)([O-])[O-])[C@@H](O)[C@H]1O
- H(+) [hydron]: CHEBI:15378; formula H, charge 1; SMILES [H+]
Reaction SMILES (left to right): CC(C)(CO)[C@@H](O)C(=O)[O-].NC1=NC=NC2=C1N=CN2[C@@H]1O[C@H](COP(=O)([O-])OP(=O)([O-])OP(=O)([O-])[O-])[C@@H](O)[C@H]1O>>CC(C)(COP(=O)([O-])[O-])[C@@H](O)C(=O)[O-].NC1=NC=NC2=C1N=CN2[C@@H]1O[C@H](COP(=O)([O-])OP(=O)([O-])[O-])[C@@H](O)[C@H]1O.[H+]
Status: approved, chemically balanced.

Enzymes curated in Swiss-Prot (3 proteins, 3 organisms):
- Methanospirillum hungatei JF-1 (strain ATCC 27890 / DSM 864 / NBRC 100397 / JF-1): Mhun_0831 (Q2FUB2; experimental; PMID:23200110)
- Thermococcus kodakarensis (strain ATCC BAA-918 / JCM 12380 / KOD1) (Pyrococcus kodakaraensis (strain KOD1)): TK2141 (Q5JHF1; experimental; PMID:19666462, PMID:22865846)
- Methanocaldococcus jannaschii (strain ATCC 43067 / DSM 2661 / JAL-1 / JCM 10045 / NBRC 100440) (Methanococcus jannaschii): MJ0969 (Q58379; by sequence model)

Literature: PMID:19666462

Enzyme classification: EC 2.7.1.169, pantoate kinase
Cross-references: MetaCyc RXN-11782; KEGG R09378
Rhea entry RHEA:28246.
